BYSL: innate immunity interactions
Curated in InnateDB. Organism: Homo sapiens.

- AES interacts with BYSL (physical association). two hybrid, PMID 25416956
- APP interacts with BYSL (physical association). protein array, PMID 21832049
- BYSL interacts with AIMP2 (physical association). two hybrid, PMID 25416956
- BYSL interacts with BEND7 (physical association). two hybrid, PMID 25416956
- BYSL interacts with CCDC102B (physical association). two hybrid, PMID 25416956
- BYSL interacts with CCDC136 (physical association). two hybrid, PMID 25416956
- BYSL interacts with CCDC33 (physical association). two hybrid, PMID 25416956
- BYSL interacts with CDC23 (physical association). two hybrid, PMID 25416956
- BYSL interacts with CDCA7L (physical association). two hybrid, PMID 25416956
- BYSL interacts with CEP44 (physical association). two hybrid, PMID 25416956
- BYSL interacts with CEP57L1 (physical association). two hybrid, PMID 25416956
- BYSL interacts with CEP70 (physical association). two hybrid, PMID 25416956
- BYSL interacts with COIL (physical association). two hybrid, PMID 25416956
- BYSL interacts with DDX17 (physical association). two hybrid, PMID 25416956
- BYSL interacts with DOCK8 (physical association). two hybrid, PMID 25416956
- BYSL interacts with EMD (physical association). two hybrid, PMID 25416956
- BYSL interacts with EPS8 (physical association). two hybrid, PMID 25416956
- BYSL interacts with FAM9B (physical association). two hybrid, PMID 25416956
- BYSL interacts with GMCL1 (physical association). two hybrid, PMID 25416956
- BYSL interacts with GOLGA2 (physical association). two hybrid, PMID 25416956
- BYSL interacts with HMBOX1 (physical association). two hybrid, PMID 25416956
- BYSL interacts with IKZF1 (physical association). two hybrid, PMID 25416956
- BYSL interacts with KRT31 (physical association). two hybrid, PMID 25416956
- BYSL interacts with KRT40 (physical association). two hybrid, PMID 25416956
- BYSL interacts with KRTAP10-3 (physical association). two hybrid, PMID 25416956
- BYSL interacts with KRTAP10-5 (physical association). two hybrid, PMID 25416956
- BYSL interacts with KRTAP10-7 (physical association). two hybrid, PMID 25416956
- BYSL interacts with KRTAP4-2 (physical association). two hybrid, PMID 25416956
- BYSL interacts with L3MBTL3 (physical association). two hybrid, PMID 25416956
- BYSL interacts with LONRF1 (physical association). two hybrid, PMID 25416956
- BYSL interacts with LTV1 (physical association). two hybrid, PMID 25416956
- BYSL interacts with LZTS2 (physical association). two hybrid, PMID 25416956
- BYSL interacts with MID1 (physical association). two hybrid, PMID 25416956
- BYSL interacts with MID2 (physical association). two hybrid, PMID 25416956
- BYSL interacts with MIPOL1 (physical association). two hybrid, PMID 25416956
- BYSL interacts with MTUS2 (physical association). two hybrid, PMID 25416956
- BYSL interacts with NECAB2 (physical association). two hybrid, PMID 25416956
- BYSL interacts with OLIG3 (physical association). two hybrid, PMID 25416956
- BYSL interacts with PDE4DIP (physical association). two hybrid, PMID 25416956
- BYSL interacts with PNMA1 (physical association). two hybrid, PMID 25416956
- BYSL interacts with PNMA2 (physical association). two hybrid, PMID 25416956
- BYSL interacts with RALYL (physical association). two hybrid, PMID 25416956
- BYSL interacts with SMN2 (physical association). two hybrid, PMID 25416956
- BYSL interacts with SSX2IP (physical association). two hybrid, PMID 25416956
- BYSL interacts with STX11 (physical association). two hybrid, PMID 25416956
- BYSL interacts with TEKT1 (physical association). two hybrid, PMID 25416956
- BYSL interacts with THAP1 (physical association). two hybrid, PMID 25416956
- BYSL interacts with TNIP1 (physical association). two hybrid, PMID 25416956
- BYSL interacts with TRIM27 (physical association). two hybrid, PMID 25416956
- BYSL interacts with TRIM37 (physical association). two hybrid, PMID 25416956
- BYSL interacts with TRIM54 (physical association). two hybrid, PMID 25416956
- BYSL interacts with UBE2H (physical association). two hybrid, PMID 25416956
- BYSL interacts with VPS37B (physical association). two hybrid, PMID 25416956
- BYSL interacts with ZBTB8A (physical association). two hybrid, PMID 25416956
- BYSL interacts with ZFP64 (physical association). two hybrid, PMID 25416956
- MRFAP1L1 interacts with BYSL (physical association). two hybrid, PMID 21516116; two hybrid, PMID 25416956
- PHC2 interacts with BYSL (physical association). two hybrid, PMID 21516116; two hybrid, PMID 25416956
- TRAF4 interacts with BYSL (physical association). two hybrid, PMID 21516116; two hybrid, PMID 25416956
- TRIP6 interacts with BYSL (physical association). two hybrid, PMID 21516116; two hybrid, PMID 25416956